MNXR204356: reaction in the MetaNetX namespace

Reaction: hexadecanedioyl-CoA (MNXM1101299) + (S)-carnitine (MNXM1105736) + H(+) (MNXM1) = CoA (MNXM727276) + O-(15-carboxypentadecanoyl)carnitine (MNXM738244)
Mass and charge balanced.

The same reaction in each source database:
- VMH C16DCc: L-Carnitine + hexadecanedioylcoa => Coenzyme A + Hexadecanedioic acid mono-L-carnitine ester
